L-lysine degradation via acetate pathway in Acetoanaerobium sticklandii (strain ATCC 12662 / DSM 519 / JCM 1433 / CCUG 9281 / NCIMB 10654 / HF) (Clostridium sticklandii)

Class: Amino-acid degradation

Member: 3-aminobutyryl-CoA ammonia lyase, gene kal (CLOST_1385), UniProt E3PRK1, EC 4.3.1.14
  (3S)-3-aminobutanoyl-CoA = (2E)-butenoyl-CoA + NH4(+) [RHEA:10056]
  Evidence for the pathway: by similarity
Member: L-lysine 2,3-aminomutase, gene kamA (CLOST_1382), UniProt E3PRJ8, EC 5.4.3.2
  L-lysine = (3S)-3,6-diaminohexanoate [RHEA:19177]
  Cofactors: [4Fe-4S] cluster, pyridoxal 5'-phosphate, Zn(2+)
  Evidence for the pathway: by similarity
Member: 3-keto-5-aminohexanoate cleavage enzyme, gene kce (CLOST_1384), UniProt E3PRK0, EC 2.3.1.247
  (5S)-5-amino-3-oxohexanoate + acetyl-CoA = (3S)-3-aminobutanoyl-CoA + acetoacetate [RHEA:31555]
  Cofactors: Zn(2+)
  Function: Involved in the anaerobic fermentation of lysine. Catalyzes the reversible reaction between 3-keto-5-aminohexanoate (KAH) and acetyl-CoA to form 3-aminobutyryl-CoA and acetoacetate. The reaction involves the deprotonation of KAH, the nucleophilic addition onto acetyl-CoA and the intramolecular transfer of the CoA moiety.
  Evidence for the pathway: by similarity
Member: L-erythro-3,5-diaminohexanoate dehydrogenase, gene kdd (CLOST_1383), UniProt E3PRJ9, EC 1.4.1.11
  (3S,5S)-3,5-diaminohexanoate + NAD(+) + H2O = (5S)-5-amino-3-oxohexanoate + NH4(+) + NADH + H(+) [RHEA:19633]
  Evidence for the pathway: by similarity
